Transcription factor: pnt (pointed)
Species: Drosophila melanogaster
Database: DroID transcription factor to gene interactions

Targets from REDfly-18-JAN-11 (4):
- ara (araucan)
- caup (caupolican)
- dap (dacapo)
- hh (hedgehog)
